Pathway figure: Mediation by Menin of milk protein synthesis through the PI3K/Akt/mTOR signaling pathway in mammary epithelial cells
Paper: MEN1/Menin regulates milk protein synthesis through mTOR signaling in mammary epithelial cells. Honghui Li, et al. Sci Rep. 2017;7:5479. PMC5511157, F6
Possible Homo sapiens genes, matched automatically to the figure's text: PRLR, MTOR, EIF4E, RPS6

Caption: Mediation by Menin of milk protein synthesis through the PI3K/Akt/mTOR signaling pathway in mammary epithelial cells. Hormones such as insulin and prolactin that acts on epithelial cells modulate the MEN1/Menin expression level in cells, which further affects the abundance of the factors involved in mTOR signaling and eventually the synthesis of milk protein. Please see the text for further details. PI3K, phosphatidylinositol-3-kinase; Akt, also known as protein kinase (B) mTOR, mammalian target of rapamycin; IR, insulin receptor; IRS, IR substrate; PRLR, prolactin receptor; AT, amino acid transporter. The solid line represents fluxes; the dotted line represents possible effects or fluxes.
